Automatic matches of the figure's words to Homo sapiens gene names (unchecked): ZAP70, SYK, GATA3, IFNG

Caption: Hypothetical model of T cell signaling pathway used by A2 and A9.
Paper: Molecular Basis for T Cell Response Induced by Altered Peptide Ligand of Type II Collagen. Jeoung-Eun Park, et al. J Biol Chem. 2012 Jun 1;287(23):19765-19774. PMC3366009, FIGURE 8
Pathway figure: T cell signaling pathway used by A2 and A9
